Malonaldehyde (cpd20696) in ModelSEED biochemistry

formula C3H3O2, charge -1, mass 71.0; SMILES O=C[CH-]C=O; InChIKey QWKKIZCNXSQQRD-UHFFFAOYSA-N

Synonyms: 1,3-Propanedial; 1,3-Propanedialdehyde; 1,3-Propanedione; 1,3-propanedial; MDA; MDD; Malondialdehyde; Malonic aldehyde

KEGG C19440; MetaCyc CPD-21542; ChEBI 566274

Formed in:
- Prostaglandin H2 <=> H+ + Malonaldehyde + 12(S)-HHT (rxn52664)
Consumed in:
- H2O + O2 + Malonaldehyde => H2O2 + 3-Oxopropanoate (rxn54584)
- H2O + NAD + Malonaldehyde => NADH + H+ + 3-Oxopropanoate (rxn56273)